MNXR120889: 3alpha-hydroxybile acid CoA 3-dehydrogenase

Reaction: NADH + 7alpha-hydroxy-3-oxochol-24-oyl-CoA + H(+) = chenodeoxycholoyl-CoA + NAD(+)
Mass and charge balanced.
EC numbers: 1.1.1.395 (3alpha-hydroxybile acid CoA 3-dehydrogenase)

The same reaction in each source database:
- MetaCyc RXN-17399: chenodeoxycholoyl-CoA + NAD+ => 3-dehydrochenodeoxycholoyl-CoA + NADH + H+
- Rhea 52584: chenodeoxycholoyl-CoA + NAD(+) = 7alpha-hydroxy-3-oxochol-24-oyl-CoA + NADH + H(+)
- ModelSEED rxn46416: NAD + Chenodeoxycholoyl-CoA = NADH + H+ + 3-oxochenodeoxycholoyl-CoA
